Endocrine therapy targeting estrogen and androgen receptors
Roles of Splicing Factors in Hormone-Related Cancer Progression. Toshihiko Takeiwa, et al. Int J Mol Sci. 2020 Mar;21(5):1551. PMC7084890, F1

Endocrine therapy targeting estrogen and androgen receptors. (A) Estrogen receptor (ER) dimerizes and forms a complex with co-regulators after binding to estrogen, leading to the transcriptional regulation of ER target genes. Selective estrogen receptor modulators (SERMs) and selective estrogen receptor degraders or down-regulators (SERDs) are utilized in endocrine therapy. SERMs modulate ER activity, whereas SERDs mediate the degradation of ER, abolishing ER signaling pathway. (B) Androgen binding and subsequent androgen receptor (AR)-mediated transcriptional regulation. AR antagonists and selective androgen receptor modulators (SARMs) compete with androgen and modulate AR activity. Selective androgen receptor degraders or down-regulators (SARDs) promote AR degradation. ERE—estrogen response element. ARE—androgen response element.
